Possible Homo sapiens genes, matched automatically to the figure's text: BDNF, NGF, GC, CRP

Caption: Impact of ELS on the normal development of tissues and organs. During postnatal life, the exposure to a “first hit” influences the future sensitivity to a “second hit”. As a result, several components of the cardiovascular system display an enhanced reactivity, leading to a greater risk to develop cardiovascular disease.SNS=sympathetic nervous system; SAM=sympathomedullary pathway; HPA: Hypothalamic- Pituitary-Adrenal Axis; NF-KB: nuclear factor kappa-light-chain-enhancer of activated B cells BDNF:Brain-derived neurotrophic factor NGF 1-A: Nerve growth factor-induced protein A; NT3: neurotrophin-3 NT4/5: neurotrophin-4, neurotrophin-5, GC: glucocorticoid; AngII: angiotensin II; ET-1: endothelin-1; CRP: C-reactive protein; IL-6: interleukin-6
Paper: Developmental origins of cardiovascular disease: impact of early life stress in humans and rodents. MO Murphy, et al. Neurosci Biobehav Rev. ;74(Pt B):453-465. PMC5250589, F1
Pathway figure: Impact of ELS on the normal development of tissues and organs
